Pathway figure: Cinobufotalin powerfully reversed EBV-miR-BART22-induced cisplatin resistance via stimulating MAP2K4 to antagonize non-muscle myosin heavy chain IIA/glycogen synthase 3B/Beta-catenin signaling pathway
Paper: Cinobufotalin powerfully reversed EBV-miR-BART22-induced cisplatin resistance via stimulating MAP2K4 to antagonize non-muscle myosin heavy chain IIA/glycogen synthase 3β/β-catenin signaling pathway. Yiyi Liu, et al. EBioMedicine. 2019 Oct;48:386-404. PMC6838365
Text mining of the figure suggests these Homo sapiens genes: MAP2K4, MYH9, TRAF6, GSK3B, CTNNB1
